SULT1C3 (Homo sapiens): relations recorded in HumanCyc
These relations were computed from reaction records, so a cited paper may support only one of the underlying steps.

SULT1C3 catalyses a step that follows the step catalysed by ACP1; ACP2; ACP3; ACP4; ACP5; ACP6; ACP7; ALPG; ALPI; ALPL; ALPP; CES1 [PMID 11015575]; CES2; CES3; CES4A; CES5A; FUCA1; FUCA2; GDE1 [PMID 20797612]; GDPD1; GDPD2; GDPD4; GDPD5; GPCPD1; GUSB.
SULT1C3 catalyses a step that follows the step catalysed by HEXA [PMID 8652542]; HEXB [PMID 8652542]; KL; PAPSS1 [PMID 9668121]; PAPSS2 [PMID 9668121]; PXYLP1; XDH.
SULT1C3 catalyses a step that precedes the step catalysed by BPNT1 [PMID 10224133]; BPNT2 [PMID 21549350].
SULT1C3 controls consumption of 3'-phosphonato-5'-adenylyl sulfate(4-); alcohol.
SULT1C3 controls production of adenosine 3',5'-bismonophosphate(4-); alkyl sulfate.